Organism: Leptospira borgpetersenii serovar Hardjo-bovis (strain JB197)

Member: Acyl carrier protein, gene acpP (LBJ_2112), UniProt Q04R63
  Location: Cytoplasm
  Function: Carrier of the growing fatty acid chain in fatty acid biosynthesis.
  Evidence for the pathway: by sequence model

Pathway: fatty acid biosynthesis (lipid metabolism) in Leptospira borgpetersenii serovar Hardjo-bovis (strain JB197).
